MNXR201937: reaction in the MetaNetX namespace

Reaction: UDP (MNXM1102128) [side 1] + CTP (MNXM1103718) [side 2] = UDP (MNXM1102128) [side 2] + CTP (MNXM1103718) [side 1]
Mass and charge balanced. Transport between compartments.

The same reaction in each source database:
- Rhea 73583: CTP(out) + UDP(in) = CTP(in) + UDP(out)
